Possible Homo sapiens genes, matched automatically to the figure's text: ACE, SLC3A1, ACE2

Caption: RAAS and COVID-19 cascade. The SARS-Cov-2 virus enters the lung through ACE 2, replicates, and further downregulates the ACE 2 enzyme (dotted line). The physiological function of ACE 2 is to degrade angiotensin II into angiotensin 1-7. Downregulation of the ACE 2 enzyme by virus leads to an increase in Angiotensin II, which causes systemic injury. The upregulation of RAAS pathway is a hypothesis in SARS-Cov-2 injury. ACEi block ACE enzyme and ARBs block ATR1 thereby potentially blocking this upregulated pathway. RAAS (renin angiotensin aldosterone system) SARS-Cov-2 (Severe acute respiratory syndrome- Coronavirus 2), ACE2 (soluble angiotensin-converting enzyme2), ACEi (Angiotensin-converting enzyme inhibitors), ARBs (angiotensin receptors blockers), ATR1 (angiotensin II receptors)
Paper: Angiotensin-converting enzyme inhibitors and angiotensin receptor blocker in coronavirus disease 2019: Safe and possibly beneficial. Nitesh Gupta, et al. Lung India. 2020 Jul-Aug;37(4):352-353. PMC7507931, F1
Pathway figure: RAAS and COVID-19 cascade
